Circadian rhythm pathway
Signed pathway graph from NCI-PID. Organism: Homo sapiens.
Genes (13): ATR, BHLHE40, BMAL1, CHEK1, CLOCK, CRY2, CSNK1E, NONO, NPAS2, NR1D1, PER1, TIMELESS, WDR5

HEME activates or gives rise to (+) CO; FREE Fe; BILIVERDIN
HEME activates transcription of (+) NR1D1; PER1-2; CRY1-2; TIMELESS
CO represses transcription of (-) NR1D1; PER1-2; CRY1-2; TIMELESS
NADPH activates transcription of (+) NR1D1; PER1-2; CRY1-2; TIMELESS
CSNK1E activates or gives rise to (+) PER1-2
DEC1/BMAL1 is a complex of ARNTL, BHLHE40
DEC1/BMAL1 activates or gives rise to (+) BMAL1/CLOCK
HEME OXIDASE activates or gives rise to (+) BILIVERDIN
absorption of UV light promotes (+) S phase of mitotic cell cycle (process)
BMAL/CLOCK/NPAS2 is a complex of NPAS2, BMAL1/CLOCK
BMAL/CLOCK/NPAS2 activates transcription of (+) NR1D1; PER1-2; CRY1-2; TIMELESS
PER1/TIMELESS is a complex of TIMELESS, PER1
PER1/TIMELESS activates or gives rise to (+) BMAL1/CLOCK
TIMELESS/CRY2 is a complex of CRY2, TIMELESS
TIMELESS/CHEK1/ATR is a complex of DNA damage, ATR, CHEK1, TIMELESS
TIMELESS/CHEK1/ATR promotes (+) S phase of mitotic cell cycle (process); chromatin modification (process)
PER1-2 promotes (+) degradation (process)
PER1-2 / WDR5 is a complex of WDR5, PER1-2
PER1-2 / WDR5 promotes (+) histone modification (process)
PER1-2 /NONO is a complex of NONO, PER1-2
PER1-2 / CRY1-2 is a complex of CRY1-2, PER1-2
PER1-2 / CRY1-2 activates or gives rise to (+) BMAL1/CLOCK; PER1-2 / CRY1-2
PER1-2 / CRY1-2 activates transcription of (+) BMAL1/CLOCK
PER1-2 / CRY1-2 / CK1 epsilon is a complex of CSNK1E, PER1-2 / CRY1-2
PER1-2 / CRY1-2 / CK1 epsilon activates or gives rise to (+) PER1-2 / CRY1-2 / CK1 epsilon
NR1D1 activates or gives rise to (+) BMAL1/CLOCK